ModelSEED biochemistry: compounds

Coalpha-[alpha-(5-hydroxybenzimidazolyl)]-Cobeta-adenosylcobamide (cpd33626): formula C70H96CoN18O18P, charge 0, mass 1567.542; SMILES CC1=C2[N]3[C@@H]4[C@H](CC(N)=O)[C@@]2(C)CCC(=O)NC[C@@H](C)OP(=O)([O-])O[C@H]2[C@@H](O)[C@H](O[C@@H]2CO)n2c[n+](c5cc(O)ccc52)[Co-3]325([CH2][C@H]3O[C@@H](n6cnc7c(N)ncnc76)[C@H](O)[C@@H]3O)[N+]3=C1[C@@H](CCC(N)=O)C(C)(C)C3=CC1=[N+]2C(=C(C)C2=[N+]5[C@]4(C)[C@@](C)(CC(N)=O)[C@@H]2CCC(N)=O)[C@@](C)(CC(N)=O)[C@@H]1CCC(N)=O; InChIKey JPJSTPJZOJKNFM-KHWGXDHISA-M; synonyms adenosyl factor III; MetaCyc CPD-20849; reaction: H2O + H+ + Coalpha-[alpha-(5-hydroxybenzimidazolyl)]-Cobeta-adenosylcobamide 5'-phosphate <=> Phosphate + Coalpha-[alpha-(5-hydroxybenzimidazolyl)]-Cobeta-adenosylcobamide (rxn48494)
4-methyl-6-nitrocatechol (cpd33627): formula C7H7NO4, charge 0, mass 169.137; SMILES Cc1cc(O)c(O)c([N+](=O)[O-])c1; InChIKey MQGZDMVKFBSAQP-UHFFFAOYSA-N; synonyms 5-methyl-3-nitro-1,2-benzenediol; 5-methyl-3-nitro-pyrocatechol; 5-methyl-3-nitrobenzene-1,2-diol; 5-nitro-3,4-dihydroxyoxytoluene; MetaCyc CPD-18111; ChEBI 142286; reaction: NADH + O2 + H+ + 3,4-DNT => NAD + Nitrite + 4-methyl-6-nitrocatechol (rxn41714)
4H-1-benzopyran-4-one, 8-hydroxy-7-methoxy-2-phenyl- (cpd33629): formula C16H12O4, charge 0, mass 268.268; SMILES COc1ccc2c(=O)cc(-c3ccccc3)oc2c1O; InChIKey YUFKWMXGTOJNRX-UHFFFAOYSA-N; synonyms 8-OH-7-OCH3-flavone; 8-hydroxy-7-methoxy-flavone; 8-hydroxy-7-methoxyflavone; MetaCyc CPD-15484; reaction: S-Adenosyl-L-methionine + 4H-1-benzopyran-4-one, 8-hydroxy-7-methoxy-2-phenyl- <=> S-Adenosyl-homocysteine + H+ + 4H-1-benzopyran-4-one, 7,8-dimethoxy-2-phenyl- (rxn41837)
C75 dolichol diphosphate (cpd33630): formula C75H124O7P2, charge -2, mass 1198.74; SMILES CC(C)=CCC/C(C)=C/CC/C(C)=C/CC/C(C)=C\CC/C(C)=C\CC/C(C)=C\CC/C(C)=C\CC/C(C)=C\CC/C(C)=C\CC/C(C)=C\CC/C(C)=C\CC/C(C)=C\CC/C(C)=C\CC/C(C)=C\CCC(C)CCOP(=O)([O-])OP(=O)([O-])O; InChIKey SMDYLDFBSGFIAW-QETGZKJGSA-L; synonyms dolichol-15 diphosphate; MetaCyc CPD-17852
12-epi-hapalindole E (cpd33631): formula C21H23ClN2, charge 0, mass 338.879; SMILES [C-]#[N+][C@@H]1[C@H](c2c[nH]c3ccccc23)[C@@H](C(=C)C)C[C@@H](Cl)[C@@]1(C)C=C; InChIKey IJEJDCXOVNHHAX-CMWLGVBASA-N; MetaCyc CPD-20804; reaction: O2 + 2-Oxoglutarate + H+ + Cl- + 12-epi-hapalindole C => H2O + CO2 + Succinate + 12-epi-hapalindole E (rxn41131)
indol-3-one (cpd33632): formula C8H5NO, charge 0, mass 131.134; SMILES O=C1C=Nc2ccccc21; InChIKey FGFUBBNNYLNVLJ-UHFFFAOYSA-N; MetaCyc CPD-18138
(10E,12Z)-10,12-hexadecadienoate (cpd33634): formula C16H27O2, charge -1, mass 251.388; SMILES CCC/C=C\C=C\CCCCCCCCC(=O)[O-]; InChIKey POHNQQRJOMLPNT-SCFJQAPRSA-M; synonyms (10E,12Z)-hexadeca-10,12-dienoate; MetaCyc CPD-16003; reaction: 2 NADPH + 3 H+ + (10E,12Z)-10,12-hexadecadienoate <=> H2O + 2 NADP + Bombykol (rxn48279)
Pen (cpd33639): synonyms Pentose; x-PEN-1:4; MetaCyc Glyco-CT-Superclass-PEN, X-PEN-1:4
(3E)-3-methylhex-3-enoate (cpd33640): formula C7H11O2, charge -1, mass 127.163; SMILES CC/C=C(\C)CC(=O)[O-]; InChIKey GBBXAKWLJDVDQY-GQCTYLIASA-M; synonyms trans-3-methyl-3-hexenoic acid; MetaCyc CPD-21077
spirobrassinin (cpd33641): formula C11H10N2OS2, charge 0, mass 249.325; SMILES CSC1=NC[C@]2(S1)C(=O)Nc1ccccc12; InChIKey FUHQSEOSBHASCH-LLVKDONJSA-N; MetaCyc CPD-16850
2'-Deoxy-3'-adenosine monophosphate (cpd33642): formula C10H12N5O6P, charge -2, mass 329.208; SMILES Nc1ncnc2c1ncn2[C@H]1C[C@H](OP(=O)([O-])[O-])[C@@H](CO)O1; InChIKey UEUPTUCWIHOIMK-RRKCRQDMSA-L; synonyms 2'-deoxy-3'-adenylic acid; 2'-deoxy-3'AMP; 2'-deoxyadenosine 3'-monophosphate; MetaCyc CPD-15391; reaction: H2O + 2'-Deoxy-3'-adenosine monophosphate => Phosphate + Deoxyadenosine (rxn41662)
lumazine (cpd33643): formula C6H3N4O2, charge -1, mass 164.123; SMILES O=c1[n-]c2nccnc2c(=O)[nH]1; InChIKey UYEUUXMDVNYCAM-UHFFFAOYSA-M; MetaCyc CPD-15309
sucrose-2-(4-methyl)pentanoate (cpd33644): formula C18H32O12, charge 0, mass 440.444; SMILES CC(C)CCC(=O)O[C@H]1[C@@H](O[C@]2(CO)O[C@H](CO)[C@@H](O)[C@@H]2O)O[C@H](CO)[C@@H](O)[C@@H]1O; InChIKey PTNXUGZZJMQCSL-CYHMHYAYSA-N; synonyms 2-(4-methyl)pentanoyl-sucrose; MetaCyc CPD-20287
N1,N8-bis(sinapoyl)-spermidine (cpd33645): formula C29H40N3O8, charge 1, mass 558.65; SMILES COc1cc(/C=C/C(=O)NCCCC[NH2+]CCCNC(=O)/C=C/c2cc(OC)c(O)c(OC)c2)cc(OC)c1O; InChIKey PMOOGLRNGWRADJ-GFULKKFKSA-O; synonyms N(1),N(8)-bis[(E)-sinapoyl]-spermidine; MetaCyc CPD-17698; ChEBI 85006; reaction: Spermidine + 2 Sinapoyl-CoA <=> 2 CoA + 2 H+ + N1,N8-bis(sinapoyl)-spermidine (rxn43734)
7,8-dihydrofolate diglutamate (cpd33648): formula C24H25N8O9, charge -3, mass 569.51; SMILES Nc1nc2c(c(=O)[nH]1)N=C(CNc1ccc(C(=O)N[C@@H](CCC(=O)N[C@@H](CCC(=O)[O-])C(=O)[O-])C(=O)[O-])cc1)CN2; InChIKey WZFWQRYNXSDFMH-GJZGRUSLSA-K; synonyms 7,8-dihydropteroyl diglutamate; MetaCyc CPD-17109
sulforaphane (cpd33650): formula C6H11NOS2, charge 0, mass 177.279; SMILES CS(=O)CCCCN=C=S; InChIKey SUVMJBTUFCVSAD-UHFFFAOYSA-N; synonyms 1-isothiocyanato-4-(methylsulfinyl)butane; 4-isothiocyanatobutyl methyl sulfoxide; Sulforafan; MetaCyc CPD-19494; ChEBI 47807; reaction: 2-[4-(methylsulfanyl)butyl]-sulfinylhydroximate-O-sulfate => Sulfate + sulforaphane (rxn56689)
ethyl 2-methyl-3-oxopentanoate (cpd33651): formula C8H14O3, charge 0, mass 158.197; SMILES CCOC(=O)C(C)C(=O)CC; InChIKey YXZUMIRYUCTIGL-UHFFFAOYSA-N; synonyms pentanoic acid, 2-methyl-3-oxo-, ethyl ester; MetaCyc CPD-15915
6-aminonaphthalene-2-sulfonate (cpd33652): formula C10H8NO3S, charge -1, mass 222.238; SMILES Nc1ccc2cc(S(=O)(=O)[O-])ccc2c1; InChIKey SEMRCUIXRUXGJX-UHFFFAOYSA-M; MetaCyc CPD-21053
sucrose-3,4-diisovalerate (cpd33653): formula C22H38O13, charge 0, mass 510.534; SMILES CC(C)CC(=O)O[C@@H]1[C@@H](O)[C@@H](O[C@]2(CO)O[C@H](CO)[C@@H](O)[C@@H]2O)O[C@H](CO)[C@H]1OC(=O)CC(C)C; InChIKey KKWBWWBKDSKQBN-POETZREFSA-N; synonyms 3,4-di(3-methylbutanoyl)sucrose; 3,4-di(isovaleryl)sucrose; MetaCyc CPD-19024, CPD-21955; reaction: Isovaleryl-CoA + sucrose mono-4-isovalerate <=> CoA + sucrose-3,4-diisovalerate (rxn58923)
beta-D-allose-1-phosphate (cpd33656): formula C6H11O9P, charge -2; SMILES O=P([O-])([O-])O[C@@H]1O[C@H](CO)[C@@H](O)[C@@H](O)[C@H]1O; InChIKey HXXFSFRBOHSIMQ-UKFBFLRUSA-L; synonyms beta-D-allose 1-phosphate; MetaCyc CPD0-2636
CMP-7-O-acetyl-N-acetyl-beta-neuraminate (cpd33657): formula C22H31N4O17P, charge -2, mass 654.477; SMILES CC(=O)N[C@H]1[C@H]([C@H](OC(C)=O)[C@H](O)CO)O[C@](OP(=O)([O-])OC[C@H]2O[C@@H](n3ccc(N)nc3=O)[C@H](O)[C@@H]2O)(C(=O)[O-])C[C@@H]1O; InChIKey SXXZZRFINHAESH-BFFRMRRTSA-L; synonyms CMP-N-acetyl-7-O-acetyl-beta-neuraminate; MetaCyc CPD-16881; reaction: CTP + N-Acetyl-7-O-acetylneuraminate => PPi + CMP-7-O-acetyl-N-acetyl-beta-neuraminate (rxn44095)
Ins-1-P-6-Man-1-2-Ins-1-P-Cer(t18:0/26:0) (cpd33659): formula C62H119NO25P2, charge -2, mass 1340.561; SMILES CCCCCCCCCCCCCCCCCCCCCCCCCC(=O)N[C@@H](COP(=O)([O-])O[C@@H]1[C@H](O)[C@H](O)[C@@H](O)[C@H](O)[C@H]1OC1O[C@H](COP(=O)([O-])O[C@@H]2[C@H](O)[C@H](O)[C@@H](O)[C@H](O)[C@H]2O)[C@@H](O)[C@H](O)[C@@H]1O)[C@H](O)[C@H](O)CCCCCCCCCCCCCC; InChIKey KMTRPPDJIYGURJ-UPSKFMFASA-L; synonyms M(IP)2C-2; M(IP)2C-B; inositol phosphomannosylinositol phosphoceramide B (C26); MetaCyc CPD-16368
Ap2A (cpd33661): formula C20H24N10O13P2, charge -2, mass 674.416; SMILES Nc1ncnc2c1ncn2[C@@H]1O[C@H](COP(=O)([O-])OP(=O)([O-])OC[C@H]2O[C@@H](n3cnc4c(N)ncnc43)[C@H](O)[C@@H]2O)[C@@H](O)[C@H]1O; InChIKey AKDJDUXNKGWGAZ-XPWFQUROSA-L; synonyms bis(5'-adenosyl) diphosphate; AppA; P(1),P(2)-bis(5'-adenosyl) diphosphate; adenosine-5'-diphospho-5'-adenosine; diadenosine 5',5'''-P1,P2-diphosphate; diadenosine 5',5'''-diphosphate; diadenosine 5',5'-diphosphate; diadenosine pyrophosphate; MetaCyc CPD-19513; ChEBI 143965; reaction: H2O + Ap2A => 2 AMP + 2 H+ (rxn54937)
deacetylravidomycin E (cpd33662): formula C29H34NO8, charge 1, mass 524.589; SMILES CCc1cc(OC)c2c(c1)c(=O)oc1c2cc(OC)c2c(O)ccc([C@@H]3O[C@@H](C)[C@H](O)[C@H]([NH+](C)C)[C@H]3O)c21; InChIKey NYWSJGRLJALRTJ-YVTOXBEXSA-O; MetaCyc CPD-18173
aldehydo-tyvelose (cpd33663): formula C6H12O4, charge 0, mass 148.158; SMILES C[C@@H](O)[C@@H](O)C[C@H](O)C=O; InChIKey GNTQICZXQYZQNE-SRQIZXRXSA-N; MetaCyc CPD-16416; reaction: aldehydo-tyvelose <=> tyvelose (rxn44811)
megalomicin B (cpd33665): formula C46H84N2O16, charge 2, mass 921.173; SMILES CC[C@H]1OC(=O)[C@H](C)[C@@H](O[C@H]2C[C@@](C)(O)[C@@H](OC(C)=O)[C@H](C)O2)[C@H](C)[C@@H](O[C@H]2O[C@@H](C)C[C@@H]([NH+](C)C)[C@@H]2O)[C@](C)(O[C@H]2C[C@@H]([NH+](C)C)[C@@H](O)[C@H](C)O2)C[C@@H](C)C(=O)[C@H](C)[C@@H](O)[C@]1(C)O; InChIKey WJOASKOPJZDBAH-FWWSWEGVSA-P; synonyms megalomycin B; MetaCyc CPD-14689
Ara4-Hyp (cpd33668): formula C25H41NO19, charge 0, mass 659.594; SMILES O=C([O-])C1C[C@H](O[C@H]2O[C@@H](CO)[C@H](O)[C@H]2O[C@H]2O[C@@H](CO)[C@H](O)[C@H]2O[C@H]2O[C@@H](CO)[C@H](O)[C@H]2O[C@H]2O[C@@H](CO)[C@H](O)[C@H]2O)C[NH2+]1; InChIKey VITBALGZGDFDQY-FUTSBVMBSA-N; synonyms beta-L-arabinofuranosyl-(1->2)-beta-L-arabinofuranosyl-(1->2)-beta-L-arabinofuranosyl-(1->2)-beta-L-arabinofuranosyl-hydroxyproline; MetaCyc CPD-15710
4-deoxy-2-O-sulfo-beta-L-erythro-hex-4-enopyranuronosyl-(1,4)-D-N-sulfoglucosamine (cpd33669): formula C12H16NO16S2, charge -3, mass 494.375; SMILES O=C([O-])C1=C[C@H](O)[C@@H](OS(=O)(=O)[O-])[C@H](O[C@H]2[C@H](O)[C@@H](NS(=O)(=O)[O-])[C@@H](O)O[C@@H]2CO)O1; InChIKey GSYQGRODWXMUOO-GYBHJADLSA-K; MetaCyc CPD-17713
2,4,6-trimethylhexacosanoate (cpd33671): formula C29H57O2, charge -1, mass 437.768; SMILES CCCCCCCCCCCCCCCCCCCC[C@H](C)C[C@H](C)C[C@H](C)C(=O)[O-]; InChIKey SZBIWBPFMWQSAU-KCHLEUMXSA-M; synonyms 2,4,6-trimethylhexacosanoic acid; C29-mycolipanoate; C29-mycolipanoic acid; MetaCyc CPD-18568
5'-methoxy-6'-chloroarmillane (cpd33672): formula C24H33ClO7, charge 0, mass 468.973; SMILES COc1cc(O)c(C(=O)O[C@@H]2C[C@]3(C)[C@H]4CC(C)(C)C[C@H]4[C@H](O)[C@@H](CO)[C@]23O)c(C)c1Cl; InChIKey CDZOUKIQVOWDFN-DRCOUIQZSA-N; MetaCyc CPD-20182
nannochelin A (cpd33673): formula C38H47N4O13, charge -1, mass 767.808; SMILES COC(=O)[C@H](CCCCN(O)C(=O)/C=C/c1ccccc1)NC(=O)CC(O)(CC(=O)N[C@@H](CCCCN(O)C(=O)/C=C/c1ccccc1)C(=O)OC)C(=O)[O-]; InChIKey PLSKKAXSAYSCJS-HTPZWQEUSA-M; MetaCyc CPD-21044
lipid A (H. pylori) (cpd33674): formula C80H151N2O19P, charge -2, mass 1476.049; SMILES CCCCCCCCCCCCCCCC(=O)O[C@H](CCCCCCCCCCCCCCC)CC(=O)N[C@H]1[C@H](OC[C@H]2O[C@H](OP(=O)([O-])[O-])[C@H](NC(=O)C[C@H](O)CCCCCCCCCCCCCCC)[C@@H](OC(=O)C[C@H](O)CCCCCCCCCCCCC)[C@@H]2O)O[C@H](CO)[C@@H](O)[C@@H]1O; InChIKey UKDXHWFTFBBRAD-HRSSPGROSA-L; MetaCyc CPD-21366
11H-dibenzo(b,E)(1,4)diazepin-11-one, 5,10-dihydro-4,6,8-trihydroxy-10-((2E,6E)-3,7,11-trimethyl-2,6,10-dodecatrien-1-yl)- (cpd33676): formula C28H34N2O4, charge 0, mass 462.588; SMILES CC(C)=CCC/C(C)=C/CC/C(C)=C/CN1C(=O)c2cccc(O)c2Nc2c(O)cc(O)cc21; InChIKey SALVHVNECODMJP-GNUCVDFRSA-N; synonyms BU-4664L; ECO-4601; TLN-4601; diazepinomicin; MetaCyc CPD-16632; reaction: Farnesyldiphosphate + 4,6,8-trihydroxydibenzodiazepinone <=> PPi + 11H-dibenzo(b,E)(1,4)diazepin-11-one, 5,10-dihydro-4,6,8-trihydroxy-10-((2E,6E)-3,7,11-trimethyl-2,6,10-dodecatrien-1-yl)- (rxn46191)
2,6-dideoxy-2-acetamidino-beta-L-galactose (cpd33677): formula C8H17N2O4, charge 1, mass 205.233; SMILES CC(=[NH2+])N[C@H]1[C@H](O)[C@H](O)[C@H](C)O[C@@H]1O; InChIKey XBSVYAGRRNCOLB-TZZNRFIBSA-O; synonyms L-FucNAm; MetaCyc CPD-15672
beta-L-sorbopyranose (cpd33680): formula C6H12O6, charge 0, mass 180.157; SMILES OC[C@]1(O)OC[C@H](O)[C@@H](O)[C@@H]1O; InChIKey LKDRXBCSQODPBY-FSIIMWSLSA-N; MetaCyc CPD-15987; reaction: H+ [inside] + PTSH-PHOSPHORYLATED [inside] + beta-L-sorbopyranose [outside] <=> Protein-Histidines [inside] + beta-L-sorbopyranose 1-phosphate [inside] (rxn42551)
5-(dimethylaminomethylidene)-2-oxo-4-phenylfuran-3-carbonitrile (cpd33681): formula C14H12N2O2, charge 0, mass 240.261; SMILES CN(C)/C=C1\OC(=O)C(C#N)=C1c1ccccc1; InChIKey GWZYSXKZOOVIDP-XFXZXTDPSA-N; synonyms difunon; difunone; MetaCyc CPD-21286